Gentamicins
Homo sapiens, Comparative Toxicogenomics Database, MeSH D005839

Gentamicins results in increased expression of mRNA:
- CASP3, CASP8, CASP9, CST3, EXOC3, HAVCR1, ICAM1, TP53 (PMID 29992668)
- ARHGEF26, EDNRB, GPR20, HLA-F, NT5C2, POLM, USP36 (PMID 20849824)
- GADD45A, HMOX1, PMAIP1, ZFP36 (PMID 26260164)
- CHIC2, DUSP1, SERTAD1 (PMID 38447685)
- HSPA1A (PMID 16538044)

Gentamicins results in decreased expression of mRNA:
- ATG3, GLOD4, IGFBP5, KCNQ4, LSG1, NPRL2, PAIP1, PARD3, RUNX3, SLIT1, ZNF671 (PMID 20849824)
- ASNS, CHAC1, MRPS6, MTHFD2, TRIB3 (PMID 38447685)
- BCL2L1, EGF, IL18 (PMID 29992668)

Gentamicins results in increased expression of protein mutant form:
- ATM (PMID 15498871)
- DMD (PMID 12966700)
- KCNJ1 (PMID 12911542)
- PKD2 (PMID 15001556)
- TPP1 (PMID 11589009)

Gentamicins results in increased expression of protein:
- F8, F9 (PMID 16051741)
- B2M (PMID 2218653)
- HMOX1 (PMID 26260164)
- IDUA (PMID 15081804)

Gentamicins results in decreased activity of protein:
- PDP1 (PMID 38036072)
- PEPD (PMID 12098580)

Gentamicins results in increased secretion of protein:
- ANPEP (PMID 582724)

Gentamicins results in increased cleavage of protein:
- CASP9 (PMID 23145036)

Gentamicins results in increased activity of protein mutant form:
- CFTR (PMID 11786964)

Gentamicins results in decreased secretion of protein:
- LCN2 (PMID 27888128)

Gentamicins results in decreased degradation of mRNA alternative form:
- LIFR (PMID 19603067)

Gentamicins affects the expression of protein mutant form:
- MMUT (PMID 19427250)

Gentamicins results in decreased expression of protein:
- TNF (PMID 17699551)

Gentamicins binds to protein:
- YY1 (PMID 39368342)

Interactions in context:
- cobaltous chloride inhibits the reaction [Gentamicins results in increased cleavage of and results in increased activity of CASP3 protein] (PMID 23145036)
- Gentamicins results in increased cleavage of and results in increased activity of CASP3 protein (PMID 23145036)
- HMOX1 protein inhibits the reaction [Gentamicins results in increased cleavage of and results in increased activity of CASP3 protein] (PMID 18842672)
- cobaltous chloride inhibits the reaction [Gentamicins results in increased cleavage of CASP9 protein] (PMID 23145036)
- CASR protein promotes the reaction [Gentamicins results in increased phosphorylation of and results in increased activity of MAPK1 protein] (PMID 17537980)
- CASR protein promotes the reaction [Gentamicins results in increased phosphorylation of and results in increased activity of MAPK3 protein] (PMID 17537980)
- Gentamicins binds to and results in increased activity of CASR protein (PMID 17537980)
- Gentamicins inhibits the reaction [Lipopolysaccharides results in increased expression of CCL2 protein] (PMID 17699551)
- Gentamicins promotes the reaction [Lipopolysaccharides results in increased expression of CCL2 mRNA] (PMID 17699551)
- Gentamicins results in increased expression of and results in increased activity of CFTR protein mutant form (PMID 11401894)
- [Floxacillin co-treated with Gentamicins co-treated with Rifampin] results in increased expression of CRP protein (PMID 16943303)
- HMOX1 protein promotes the reaction [Gentamicins results in increased expression of HAX1 protein] (PMID 18842672)
- [Gentamicins co-treated with cobaltous chloride] results in increased expression of HIF1A protein (PMID 23145036)
- HMOX1 protein inhibits the reaction [Gentamicins results in increased abundance of Reactive Oxygen Species] (PMID 18842672)
- HMOX1 protein inhibits the reaction [Gentamicins results in increased localization of RELA protein] (PMID 18842672)
- Gentamicins results in increased expression of and results in increased activity of IDUA protein mutant form (PMID 11159948)
- [Gentamicins results in increased expression of and results in increased activity of IDUA protein mutant form] which results in decreased abundance of Glycosaminoglycans (PMID 11159948)
- 2-(2-amino-3-methoxyphenyl)-4H-1-benzopyran-4-one inhibits the reaction [Gentamicins results in increased phosphorylation of and results in increased activity of MAPK1 protein] (PMID 17537980)
- Gentamicins results in increased phosphorylation of and results in increased activity of MAPK1 protein (PMID 17537980)
- 2-(2-amino-3-methoxyphenyl)-4H-1-benzopyran-4-one inhibits the reaction [Gentamicins results in increased phosphorylation of and results in increased activity of MAPK3 protein] (PMID 17537980)
- Gentamicins results in increased phosphorylation of and results in increased activity of MAPK3 protein (PMID 17537980)
- [antibiotic G 418 co-treated with Gentamicins] affects the activity of MMUT protein mutant form (PMID 19427250)
- [antibiotic G 418 co-treated with Gentamicins] affects the expression of MMUT mRNA mutant form (PMID 19427250)
- antibiotic G 418 promotes the reaction [Gentamicins affects the expression of MMUT protein mutant form] (PMID 19427250)
- Melanins inhibits the reaction [Gentamicins results in decreased activity of PEPD protein] (PMID 12098580)
- SLC22A2 protein results in increased transport of Gentamicins (PMID 27401566)
- Gentamicins inhibits the reaction [Lipopolysaccharides results in increased expression of TNF protein] (PMID 17699551)
- Gentamicins promotes the reaction [Lipopolysaccharides results in increased expression of TNF mRNA] (PMID 17699551)

Effects on cell and tissue processes:
- cobaltous chloride inhibits the reaction [Gentamicins results in increased apoptotic process], in Kidney Tubules, Proximal, Cell Line (PMID 23145036)
- Gentamicins results in increased apoptotic process, in Kidney Tubules, Proximal, Cell Line (PMID 23145036)
- Gentamicins results in increased apoptotic process, in HEK293 Cells (PMID 29992668)
- Gentamicins results in decreased cell growth, in Kidney Tubules, Proximal, Cell Line (PMID 29992668)
- Gentamicins results in decreased cell growth, in HEK293 Cells (PMID 29992668)
- Gentamicins results in decreased cell population proliferation, in Kidney, Cell Line, Transformed (PMID 27888128)
- Gentamicins results in decreased cellular metabolic process, in Kidney Tubules, Proximal, Cell Line, Transformed (PMID 31076804)
- Gentamicins results in decreased leukocyte chemotaxis, in Neutrophils, Cells, Cultured (PMID 7236361)
- Gentamicins results in increased necrotic cell death, in Kidney Tubules, Proximal, Cell Line (PMID 29992668)
- cobaltous chloride inhibits the reaction [Gentamicins results in increased reactive oxygen species metabolic process], in Kidney Tubules, Proximal, Cell Line (PMID 23145036)
- Gentamicins results in increased reactive oxygen species metabolic process, in Kidney Tubules, Proximal, Cell Line (PMID 23145036)
- Gentamicins results in increased renal sodium excretion, in Urine (PMID 16897006)
- Gentamicins results in decreased transepithelial water transport, in Kidney Tubules, Proximal, Cell Line, Transformed (PMID 31076804)
- [Gentamicins affects xenobiotic transport] which results in increased secretion of 4-(4-(dimethylamino)styryl)-1-methylpyridinium iodide, in Kidney Tubules, Proximal, Cell Line, Transformed (PMID 31076804)
